Protein: MYBBP1A (MYB binding protein 1a)
Species: Homo sapiens
Database: PhosphoSitePlus regulatory sites
Protein type: DNA replication; DNA-binding; Nucleolus; RNA-binding
UniProt: Q9BQG0

Modified sites with a known effect (1):
- S1303 phosphorylation: ARKKARLsLVIRSPS | process: cell cycle regulation | PMID 20177074
